Left side:
- a plastoquinone: POLYMER:9562; formula C8H8O2(C5H8)n, charge (0)(0)n; polymer of CHEBI:17757
- NADH [NADH(2−)]: CHEBI:57945; formula C21H27N7O14P2, charge -2; SMILES NC(=O)C1=CN([C@@H]2O[C@H](COP(=O)([O-])OP(=O)([O-])OC[C@H]3O[C@@H](n4cnc5c(N)ncnc54)[C@H](O)[C@@H]3O)[C@@H](O)[C@H]2O)C=CC1
- n+1 x H(+) [hydron] (inside): CHEBI:15378; formula H, charge 1; SMILES [H+]
Right side:
- a plastoquinol: POLYMER:9561; formula C8H10O2(C5H8)n, charge (0)(0)n; polymer of CHEBI:62192
- NAD(+) [NAD(1−)]: CHEBI:57540; formula C21H26N7O14P2, charge -1; SMILES NC(=O)c1ccc[n+]([C@@H]2O[C@H](COP(=O)([O-])OP(=O)([O-])OC[C@H]3O[C@@H](n4cnc5c(N)ncnc54)[C@H](O)[C@@H]3O)[C@@H](O)[C@H]2O)c1
- n x H(+) [hydron] (outside): CHEBI:15378; formula H, charge 1; SMILES [H+]
Status: approved, transport across a membrane, chemically balanced.

- Constancea nevinii (Nevin's woolly sunflower) (Eriophyllum nevinii): ndhI, NAD(P)H-quinone oxidoreductase subunit I, chloroplastic (Q8HVS8; by sequence model)
- Crocosphaera subtropica (strain ATCC 51142 / BH68) (Cyanothece sp. (strain ATCC 51142)): ndhL, NAD(P)H-quinone oxidoreductase subunit L (B1WNP9; by sequence model); ndhI, NAD(P)H-quinone oxidoreductase subunit I (B1WPK3; by sequence model); ndhA, NAD(P)H-quinone oxidoreductase subunit 1 (B1WPK4; by sequence model); ndhM, NAD(P)H-quinone oxidoreductase subunit M (B1WTG3; by sequence model); ndhB, NAD(P)H-quinone oxidoreductase subunit 2 (B1WUS5; by sequence model); ndhN, NAD(P)H-quinone oxidoreductase subunit N (B1WYX9; by sequence model); ndhJ, NAD(P)H-quinone oxidoreductase subunit J (B1WZG0; by sequence model); ndhK, NAD(P)H-quinone oxidoreductase subunit K (B1WZG1; by sequence model); ndhC, NAD(P)H-quinone oxidoreductase subunit 3 (B1WZG2; by sequence model); ndhO, NAD(P)H-quinone oxidoreductase subunit O (B1WZP7; by sequence model)
- Crucihimalaya wallichii (Rock-cress) (Arabidopsis campestris): ndhJ, NAD(P)H-quinone oxidoreductase subunit J, chloroplastic (A4QKT4; by sequence model); ndhK, NAD(P)H-quinone oxidoreductase subunit K, chloroplastic (A4QKT5; by sequence model); ndhC, NAD(P)H-quinone oxidoreductase subunit 3, chloroplastic (A4QKT6; by sequence model); ndhF, NAD(P)H-quinone oxidoreductase subunit 5, chloroplastic (A4QKY1); ndhD, NAD(P)H-quinone oxidoreductase chain 4, chloroplastic (A4QKY4; by sequence model); ndhE, NAD(P)H-quinone oxidoreductase subunit 4L, chloroplastic (A4QKY6; by sequence model); ndhG, NAD(P)H-quinone oxidoreductase subunit 6, chloroplastic (A4QKY7); ndhI, NAD(P)H-quinone oxidoreductase subunit I, chloroplastic (A4QKY8; by sequence model); ndhA, NAD(P)H-quinone oxidoreductase subunit 1, chloroplastic (A4QKY9; by sequence model); ndhH, NAD(P)H-quinone oxidoreductase subunit H, chloroplastic (A4QKZ0; by sequence model)
- Cryptomeria japonica (Japanese cedar) (Cupressus japonica): ndhC, NAD(P)H-quinone oxidoreductase subunit 3, chloroplastic (B1VKF4; by sequence model); ndhK, NAD(P)H-quinone oxidoreductase subunit K, chloroplastic (B1VKF5; by sequence model); ndhJ, NAD(P)H-quinone oxidoreductase subunit J, chloroplastic (B1VKF6; by sequence model); ndhD, NAD(P)H-quinone oxidoreductase chain 4, chloroplastic (B1VKI4; by sequence model); ndhE, NAD(P)H-quinone oxidoreductase subunit 4L, chloroplastic (B1VKI6; by sequence model); ndhG, NAD(P)H-quinone oxidoreductase subunit 6, chloroplastic (B1VKI7); ndhH, NAD(P)H-quinone oxidoreductase subunit H, chloroplastic (B1VKJ0; by sequence model); ndhF, NAD(P)H-quinone oxidoreductase subunit 5, chloroplastic (B1VKJ3)
- Cucumis sativus (Cucumber): ndhB1, NAD(P)H-quinone oxidoreductase subunit 2 A, chloroplastic (P0CC50; by sequence model); ndhB2, NAD(P)H-quinone oxidoreductase subunit 2 B, chloroplastic (P0CC51; by sequence model); ndhA, NAD(P)H-quinone oxidoreductase subunit 1, chloroplastic (Q2QD36; by sequence model); ndhI, NAD(P)H-quinone oxidoreductase subunit I, chloroplastic (Q2QD37; by sequence model); ndhG, NAD(P)H-quinone oxidoreductase subunit 6, chloroplastic (Q2QD38); ndhE, NAD(P)H-quinone oxidoreductase subunit 4L, chloroplastic (Q2QD39; by sequence model); ndhF, NAD(P)H-quinone oxidoreductase subunit 5, chloroplastic (Q2QD43); ndhC, NAD(P)H-quinone oxidoreductase subunit 3, chloroplastic (Q4VZH0; by sequence model); ndhK, NAD(P)H-quinone oxidoreductase subunit K, chloroplastic (Q4VZH1; by sequence model); ndhJ, NAD(P)H-quinone oxidoreductase subunit J, chloroplastic (Q4VZH2; by sequence model); ndhH, NAD(P)H-quinone oxidoreductase subunit H, chloroplastic (Q4VZL2; by sequence model); ndhD, NAD(P)H-quinone oxidoreductase chain 4, chloroplastic (Q4VZL8; by sequence model)
- Cyanothece sp. (strain PCC 7425 / ATCC 29141): ndhK2, NAD(P)H-quinone oxidoreductase subunit K 2 (B8HLE8); ndhA, NAD(P)H-quinone oxidoreductase subunit 1 (B8HQP5; by sequence model); ndhI, NAD(P)H-quinone oxidoreductase subunit I (B8HQP6; by sequence model); ndhK1, NAD(P)H-quinone oxidoreductase subunit K 1 (B8HQR6; by sequence model); ndhN, NAD(P)H-quinone oxidoreductase subunit N (B8HUU1; by sequence model); ndhO, NAD(P)H-quinone oxidoreductase subunit O (B8HX52; by sequence model)
- Cycas taitungensis (Prince sago) (Cycas taiwaniana): ndhJ, NAD(P)H-quinone oxidoreductase subunit J, chloroplastic (A6H5H7; by sequence model); ndhK, NAD(P)H-quinone oxidoreductase subunit K, chloroplastic (A6H5H8; by sequence model); ndhC, NAD(P)H-quinone oxidoreductase subunit 3, chloroplastic (A6H5H9; by sequence model); ndhF, NAD(P)H-quinone oxidoreductase subunit 5, chloroplastic (A6H5N8); ndhD, NAD(P)H-quinone oxidoreductase chain 4, chloroplastic (A6H5P2; by sequence model); ndhE, NAD(P)H-quinone oxidoreductase subunit 4L, chloroplastic (A6H5P4; by sequence model); ndhG, NAD(P)H-quinone oxidoreductase subunit 6, chloroplastic (A6H5P5); ndhA, NAD(P)H-quinone oxidoreductase subunit 1, chloroplastic (A6H5P7; by sequence model); ndhH, NAD(P)H-quinone oxidoreductase subunit H, chloroplastic (A6H5P8; by sequence model); ndhB1, NAD(P)H-quinone oxidoreductase subunit 2 A, chloroplastic (P0CC52; by sequence model); ndhB2, NAD(P)H-quinone oxidoreductase subunit 2 B, chloroplastic (P0CC53; by sequence model)
- Cymophora venezuelensis: ndhI, NAD(P)H-quinone oxidoreductase subunit I, chloroplastic (Q8HVU3; by sequence model)
- Dahlia coccinea (Red dahlia): ndhI, NAD(P)H-quinone oxidoreductase subunit I, chloroplastic (Q8HVU2; by sequence model)
- Damnxanthodium calvum (Perymenium calvum): ndhI, NAD(P)H-quinone oxidoreductase subunit I, chloroplastic (Q8HVU1; by sequence model)
- Dampiera diversifolia (Blue dampiera): ndhF, NAD(P)H-quinone oxidoreductase subunit 5, chloroplastic (Q32126)
- Daucus carota (Wild carrot): ndhB1, NAD(P)H-quinone oxidoreductase subunit 2 A, chloroplastic (P0CC54; by sequence model); ndhB2, NAD(P)H-quinone oxidoreductase subunit 2 B, chloroplastic (P0CC55; by sequence model); ndhH, NAD(P)H-quinone oxidoreductase subunit H, chloroplastic (Q0G9Q6; by sequence model); ndhA, NAD(P)H-quinone oxidoreductase subunit 1, chloroplastic (Q0G9Q7; by sequence model); ndhI, NAD(P)H-quinone oxidoreductase subunit I, chloroplastic (Q0G9Q8; by sequence model); ndhG, NAD(P)H-quinone oxidoreductase subunit 6, chloroplastic (Q0G9Q9); ndhE, NAD(P)H-quinone oxidoreductase subunit 4L, chloroplastic (Q0G9R0; by sequence model); ndhD, NAD(P)H-quinone oxidoreductase chain 4, chloroplastic (Q0G9R2; by sequence model); ndhF, NAD(P)H-quinone oxidoreductase subunit 5, chloroplastic (Q0G9R5); ndhC, NAD(P)H-quinone oxidoreductase subunit 3, chloroplastic (Q0G9V7; by sequence model); ndhK, NAD(P)H-quinone oxidoreductase subunit K, chloroplastic (Q0G9V8; by sequence model); ndhJ, NAD(P)H-quinone oxidoreductase subunit J, chloroplastic (Q0G9V9; by sequence model)
- Delilia biflora (Delilia berteroi): ndhI, NAD(P)H-quinone oxidoreductase subunit I, chloroplastic (Q8HVU0; by sequence model)
- Desmanthodium fruticosum: ndhI, NAD(P)H-quinone oxidoreductase subunit I, chloroplastic (Q8HVT9; by sequence model)
- Digitalis grandiflora (Yellow foxglove): ndhF, NAD(P)H-quinone oxidoreductase subunit 5, chloroplastic (Q32131)
- Dimeresia howellii (Doublet): ndhI, NAD(P)H-quinone oxidoreductase subunit I, chloroplastic (Q8HVT8; by sequence model)
- Dimerostemma vestitum: ndhI, NAD(P)H-quinone oxidoreductase subunit I, chloroplastic (Q8HVT7; by sequence model)
- Dioscorea elephantipes (Elephant's foot yam) (Testudinaria elephantipes): ndhJ, NAD(P)H-quinone oxidoreductase subunit J, chloroplastic (A6MML0; by sequence model); ndhK, NAD(P)H-quinone oxidoreductase subunit K, chloroplastic (A6MML1; by sequence model); ndhC, NAD(P)H-quinone oxidoreductase subunit 3, chloroplastic (A6MML2; by sequence model); ndhH, NAD(P)H-quinone oxidoreductase subunit H, chloroplastic (A6MMQ7; by sequence model); ndhI, NAD(P)H-quinone oxidoreductase subunit I, chloroplastic (A6MMQ9; by sequence model); ndhG, NAD(P)H-quinone oxidoreductase subunit 6, chloroplastic (A6MMR0); ndhE, NAD(P)H-quinone oxidoreductase subunit 4L, chloroplastic (A6MMR1; by sequence model); ndhD, NAD(P)H-quinone oxidoreductase chain 4, chloroplastic (A6MMR3; by sequence model); ndhF, NAD(P)H-quinone oxidoreductase subunit 5, chloroplastic (A6MMR6); ndhB1, NAD(P)H-quinone oxidoreductase subunit 2 A, chloroplastic (P0CC56; by sequence model); ndhB2, NAD(P)H-quinone oxidoreductase subunit 2 B, chloroplastic (P0CC57; by sequence model)
- Draba nemorosa (Woodland whitlowgrass): ndhJ, NAD(P)H-quinone oxidoreductase subunit J, chloroplastic (A4QL22; by sequence model); ndhK, NAD(P)H-quinone oxidoreductase subunit K, chloroplastic (A4QL23; by sequence model); ndhC, NAD(P)H-quinone oxidoreductase subunit 3, chloroplastic (A4QL24; by sequence model); ndhF, NAD(P)H-quinone oxidoreductase subunit 5, chloroplastic (A4QL68); ndhD, NAD(P)H-quinone oxidoreductase chain 4, chloroplastic (A4QL71; by sequence model); ndhE, NAD(P)H-quinone oxidoreductase subunit 4L, chloroplastic (A4QL73; by sequence model); ndhG, NAD(P)H-quinone oxidoreductase subunit 6, chloroplastic (A4QL74); ndhI, NAD(P)H-quinone oxidoreductase subunit I, chloroplastic (A4QL75; by sequence model); ndhA, NAD(P)H-quinone oxidoreductase subunit 1, chloroplastic (A4QL76; by sequence model); ndhH, NAD(P)H-quinone oxidoreductase subunit H, chloroplastic (A4QL77; by sequence model)
- Drimys granadensis: ndhB1, NAD(P)H-quinone oxidoreductase subunit 2 A, chloroplastic (P0CC58; by sequence model); ndhB2, NAD(P)H-quinone oxidoreductase subunit 2 B, chloroplastic (P0CC59; by sequence model); ndhH, NAD(P)H-quinone oxidoreductase subunit H, chloroplastic (Q06GU0; by sequence model); ndhA, NAD(P)H-quinone oxidoreductase subunit 1, chloroplastic (Q06GU1; by sequence model); ndhI, NAD(P)H-quinone oxidoreductase subunit I, chloroplastic (Q06GU2; by sequence model); ndhG, NAD(P)H-quinone oxidoreductase subunit 6, chloroplastic (Q06GU3); ndhE, NAD(P)H-quinone oxidoreductase subunit 4L, chloroplastic (Q06GU4; by sequence model); ndhD, NAD(P)H-quinone oxidoreductase chain 4, chloroplastic (Q06GU6; by sequence model); ndhF, NAD(P)H-quinone oxidoreductase subunit 5, chloroplastic (Q06GU9); ndhC, NAD(P)H-quinone oxidoreductase subunit 3, chloroplastic (Q06GZ2; by sequence model); ndhK, NAD(P)H-quinone oxidoreductase subunit K, chloroplastic (Q06GZ3; by sequence model); ndhJ, NAD(P)H-quinone oxidoreductase subunit J, chloroplastic (Q06GZ4; by sequence model)
- Dugesia mexicana: ndhI, NAD(P)H-quinone oxidoreductase subunit I, chloroplastic (Q8HVT6; by sequence model)
- Dyscritothamnus mirandae: ndhI, NAD(P)H-quinone oxidoreductase subunit I, chloroplastic (Q8HVT5; by sequence model)
- Eatonella nivea (White false tickhead): ndhI, NAD(P)H-quinone oxidoreductase subunit I, chloroplastic (Q8HVT3; by sequence model)
- Eclipta prostrata (False daisy) (Eclipta alba): ndhI, NAD(P)H-quinone oxidoreductase subunit I, chloroplastic (Q8HVQ1; by sequence model)
- Encelia californica (Bush sunflower): ndhI, NAD(P)H-quinone oxidoreductase subunit I, chloroplastic (Q8HVT2; by sequence model)
- Engelmannia peristenia (Engelmann's daisy) (Engelmannia pinnatifida): ndhI, NAD(P)H-quinone oxidoreductase subunit I, chloroplastic (Q8HVT1; by sequence model)
- Ensete ventricosum (Abyssinian banana) (Musa ensete): ndhB, NAD(P)H-quinone oxidoreductase subunit 2, chloroplastic (Q67IK8; by sequence model)
- Enydra sessilis (Smallray swampwort) (Eclipta sessilis): ndhI, NAD(P)H-quinone oxidoreductase subunit I, chloroplastic (Q8HVT0; by sequence model)
- Epilepis petrophiloides (Tickseed) (Coreopsis petrophiloides): ndhI, NAD(P)H-quinone oxidoreductase subunit I, chloroplastic (Q8HVU4; by sequence model)
- Eriophyllum congdonii (Congdon's woolly sunflower): ndhI, NAD(P)H-quinone oxidoreductase subunit I, chloroplastic (Q8HVS7; by sequence model)
- Eriophyllum staechadifolium (Seaside woolly sunflower): ndhI, NAD(P)H-quinone oxidoreductase subunit I, chloroplastic (Q8HVS9; by sequence model)
- Espeletia timotensis (Andean giant rosette) (Coespeletia timotensis): ndhI, NAD(P)H-quinone oxidoreductase subunit I, chloroplastic (Q8HVS6; by sequence model)
- Eucalyptus globulus subsp. globulus (Tasmanian blue gum): ndhB1, NAD(P)H-quinone oxidoreductase subunit 2 A, chloroplastic (P0CC60; by sequence model); ndhB2, NAD(P)H-quinone oxidoreductase subunit 2 B, chloroplastic (P0CC61; by sequence model); ndhH, NAD(P)H-quinone oxidoreductase subunit H, chloroplastic (Q49KU2; by sequence model); ndhA, NAD(P)H-quinone oxidoreductase subunit 1, chloroplastic (Q49KU3; by sequence model); ndhI, NAD(P)H-quinone oxidoreductase subunit I, chloroplastic (Q49KU4; by sequence model); ndhG, NAD(P)H-quinone oxidoreductase subunit 6, chloroplastic (Q49KU5); ndhE, NAD(P)H-quinone oxidoreductase subunit 4L, chloroplastic (Q49KU6; by sequence model); ndhD, NAD(P)H-quinone oxidoreductase chain 4, chloroplastic (Q49KU8; by sequence model); ndhF, NAD(P)H-quinone oxidoreductase subunit 5, chloroplastic (Q49KV1); ndhC, NAD(P)H-quinone oxidoreductase subunit 3, chloroplastic (Q49KZ3; by sequence model); ndhK, NAD(P)H-quinone oxidoreductase subunit K, chloroplastic (Q49KZ4; by sequence model); ndhJ, NAD(P)H-quinone oxidoreductase subunit J, chloroplastic (Q49KZ5; by sequence model)
- Eutetras palmeri: ndhI, NAD(P)H-quinone oxidoreductase subunit I, chloroplastic (Q8HVS5; by sequence model)
- Fagopyrum esculentum subsp. ancestrale (Wild buckwheat): ndhF, NAD(P)H-quinone oxidoreductase subunit 5, chloroplastic (B2XWI8); ndhE, NAD(P)H-quinone oxidoreductase subunit 4L, chloroplastic (B2XWJ3; by sequence model); ndhG, NAD(P)H-quinone oxidoreductase subunit 6, chloroplastic (B2XWJ4); ndhH, NAD(P)H-quinone oxidoreductase subunit H, chloroplastic (B2XWJ7; by sequence model); ndhJ, NAD(P)H-quinone oxidoreductase subunit J, chloroplastic (B2XWK7; by sequence model); ndhK, NAD(P)H-quinone oxidoreductase subunit K, chloroplastic (B2XWK8; by sequence model); ndhC, NAD(P)H-quinone oxidoreductase subunit 3, chloroplastic (B2XWK9; by sequence model)
- Flaveria ramosissima (Yellowtops): ndhF, NAD(P)H-quinone oxidoreductase subunit 5, chloroplastic (Q32238); ndhI, NAD(P)H-quinone oxidoreductase subunit I, chloroplastic (Q8HVS4; by sequence model)
- Florestina pedata (Stevia pedata): ndhI, NAD(P)H-quinone oxidoreductase subunit I, chloroplastic (Q8HVS3; by sequence model)
- Galeana pratensis: ndhI, NAD(P)H-quinone oxidoreductase subunit I, chloroplastic (Q8HVS2; by sequence model)
- Galinsoga quadriradiata (Shaggy soldier) (Peruvian daisy): ndhI, NAD(P)H-quinone oxidoreductase subunit I, chloroplastic (Q8HVS1; by sequence model)
- Gerbera jamesonii (Transvaal daisy): ndhF, NAD(P)H-quinone oxidoreductase subunit 5, chloroplastic (P51100)
- Gloeobacter violaceus (strain ATCC 29082 / PCC 7421): ndhN, NAD(P)H-quinone oxidoreductase subunit N (Q7NEV8; by sequence model); ndhO, NAD(P)H-quinone oxidoreductase subunit O (Q7NFI1; by sequence model); ndhB, NAD(P)H-quinone oxidoreductase subunit 2 (Q7NGP8; by sequence model); ndhH2, NAD(P)H-quinone oxidoreductase subunit H 2 (Q7NI01; by sequence model); ndhK2, NAD(P)H-quinone oxidoreductase subunit K 2 (Q7NI05; by sequence model); ndhH1, NAD(P)H-quinone oxidoreductase subunit H 1 (Q7NI12; by sequence model); ndhA, NAD(P)H-quinone oxidoreductase subunit 1 (Q7NK94; by sequence model); ndhM, NAD(P)H-quinone oxidoreductase subunit M (Q7NKF6; by sequence model); ndhJ, NAD(P)H-quinone oxidoreductase subunit J (Q7NML5; by sequence model); ndhK1, NAD(P)H-quinone oxidoreductase subunit K 1 (Q7NML6; by sequence model); ndhC, NAD(P)H-quinone oxidoreductase subunit 3 (Q7NML7; by sequence model); ndhI, NAD(P)H-quinone oxidoreductase subunit I (Q7NMW1; by sequence model); ndhD, NAD(P)H-quinone oxidoreductase chain 4 (Q7NP39; by sequence model)
- Gloeothece citriformis (strain PCC 7424) (Cyanothece sp. (strain PCC 7424)): ndhN, NAD(P)H-quinone oxidoreductase subunit N (B7KEE5; by sequence model); ndhB, NAD(P)H-quinone oxidoreductase subunit 2 (B7KEZ9; by sequence model); ndhM, NAD(P)H-quinone oxidoreductase subunit M (B7KFF4; by sequence model); ndhO, NAD(P)H-quinone oxidoreductase subunit O (B7KGC8; by sequence model); ndhK, NAD(P)H-quinone oxidoreductase subunit K (B7KJ51; by sequence model); ndhI, NAD(P)H-quinone oxidoreductase subunit I (B7KK60; by sequence model); ndhA, NAD(P)H-quinone oxidoreductase subunit 1 (B7KK61; by sequence model)
- Glycine max (Soybean) (Glycine hispida): ndhB1, NAD(P)H-quinone oxidoreductase subunit 2 A, chloroplastic (P0CC62; by sequence model); ndhB2, NAD(P)H-quinone oxidoreductase subunit 2 B, chloroplastic (P0CC63; by sequence model); ndhJ, NAD(P)H-quinone oxidoreductase subunit J, chloroplastic (P31174; by sequence model); ndhK, NAD(P)H-quinone oxidoreductase subunit K, chloroplastic (P31175; by sequence model); ndhF, NAD(P)H-quinone oxidoreductase subunit 5, chloroplastic (Q2PMM9); ndhD, NAD(P)H-quinone oxidoreductase chain 4, chloroplastic (Q2PMN2; by sequence model); ndhE, NAD(P)H-quinone oxidoreductase subunit 4L, chloroplastic (Q2PMN4; by sequence model); ndhG, NAD(P)H-quinone oxidoreductase subunit 6, chloroplastic (Q2PMN5); ndhI, NAD(P)H-quinone oxidoreductase subunit I, chloroplastic (Q2PMN6; by sequence model); ndhA, NAD(P)H-quinone oxidoreductase subunit 1, chloroplastic (Q2PMN7; by sequence model); ndhH, NAD(P)H-quinone oxidoreductase subunit H, chloroplastic (Q2PMN8; by sequence model); ndhC, NAD(P)H-quinone oxidoreductase subunit 3, chloroplastic (Q2PMU8; by sequence model)
- Gossypium barbadense (Sea Island cotton) (Hibiscus barbadensis): ndhJ, NAD(P)H-quinone oxidoreductase subunit J, chloroplastic (A0ZZ38; by sequence model); ndhK, NAD(P)H-quinone oxidoreductase subunit K, chloroplastic (A0ZZ39; by sequence model); ndhC, NAD(P)H-quinone oxidoreductase subunit 3, chloroplastic (A0ZZ40; by sequence model); ndhF, NAD(P)H-quinone oxidoreductase subunit 5, chloroplastic (A0ZZ82); ndhD, NAD(P)H-quinone oxidoreductase chain 4, chloroplastic (A0ZZ85; by sequence model); ndhE, NAD(P)H-quinone oxidoreductase subunit 4L, chloroplastic (A0ZZ87; by sequence model); ndhG, NAD(P)H-quinone oxidoreductase subunit 6, chloroplastic (A0ZZ88); ndhI, NAD(P)H-quinone oxidoreductase subunit I, chloroplastic (A0ZZ89; by sequence model); ndhA, NAD(P)H-quinone oxidoreductase subunit 1, chloroplastic (A0ZZ90; by sequence model); ndhH, NAD(P)H-quinone oxidoreductase subunit H, chloroplastic (A0ZZ91; by sequence model); ndhB1, NAD(P)H-quinone oxidoreductase subunit 2 A, chloroplastic (P0CC64; by sequence model); ndhB2, NAD(P)H-quinone oxidoreductase subunit 2 B, chloroplastic (P0CC65; by sequence model)
- Gossypium hirsutum (Upland cotton) (Gossypium mexicanum): ndhB1, NAD(P)H-quinone oxidoreductase subunit 2 A, chloroplastic (P0CC66; by sequence model); ndhB2, NAD(P)H-quinone oxidoreductase subunit 2 B, chloroplastic (P0CC67; by sequence model); ndhK, NAD(P)H-quinone oxidoreductase subunit K, chloroplastic (Q2L909; by sequence model); ndhJ, NAD(P)H-quinone oxidoreductase subunit J, chloroplastic (Q2L910; by sequence model); ndhC, NAD(P)H-quinone oxidoreductase subunit 3, chloroplastic (Q2L912; by sequence model); ndhA, NAD(P)H-quinone oxidoreductase subunit 1, chloroplastic (Q2L952; by sequence model); ndhH, NAD(P)H-quinone oxidoreductase subunit H, chloroplastic (Q2L953; by sequence model); ndhD, NAD(P)H-quinone oxidoreductase chain 4, chloroplastic (Q2L955; by sequence model); ndhE, NAD(P)H-quinone oxidoreductase subunit 4L, chloroplastic (Q2L957; by sequence model); ndhG, NAD(P)H-quinone oxidoreductase subunit 6, chloroplastic (Q2L958); ndhI, NAD(P)H-quinone oxidoreductase subunit I, chloroplastic (Q2L959; by sequence model); ndhF, NAD(P)H-quinone oxidoreductase subunit 5, chloroplastic (Q2L960)
- Greenmaniella resinosa (Zaluzania resinosa): ndhI, NAD(P)H-quinone oxidoreductase subunit I, chloroplastic (Q8HVS0; by sequence model)
- Guardiola tulocarpus: ndhI, NAD(P)H-quinone oxidoreductase subunit I, chloroplastic (Q8HVR9; by sequence model)
- Guizotia abyssinica (Niger) (Ramtilla): ndhJ, NAD(P)H-quinone oxidoreductase subunit J, chloroplastic (B2LMJ6; by sequence model); ndhK, NAD(P)H-quinone oxidoreductase subunit K, chloroplastic (B2LMJ7; by sequence model); ndhC, NAD(P)H-quinone oxidoreductase subunit 3, chloroplastic (B2LMJ8; by sequence model); ndhH, NAD(P)H-quinone oxidoreductase subunit H, chloroplastic (B2LMP2; by sequence model); ndhG, NAD(P)H-quinone oxidoreductase subunit 6, chloroplastic (B2LMP5); ndhE, NAD(P)H-quinone oxidoreductase subunit 4L, chloroplastic (B2LMP6; by sequence model); ndhD, NAD(P)H-quinone oxidoreductase chain 4, chloroplastic (B2LMP8; by sequence model); ndhF, NAD(P)H-quinone oxidoreductase subunit 5, chloroplastic (B2LMQ1); ndhB1, NAD(P)H-quinone oxidoreductase subunit 2 A, chloroplastic (P0CC68; by sequence model); ndhB2, NAD(P)H-quinone oxidoreductase subunit 2 B, chloroplastic (P0CC69; by sequence model)
- Helenium bigelovii (Bigelow's sneezeweed) (Helenium puberulum var. bigelovii): ndhI, NAD(P)H-quinone oxidoreductase subunit I, chloroplastic (Q8HVR8; by sequence model)
- Helianthus annuus (Common sunflower): ndhB1, NAD(P)H-quinone oxidoreductase subunit 2 A, chloroplastic (P0CC70; by sequence model); ndhB2, NAD(P)H-quinone oxidoreductase subunit 2 B, chloroplastic (P0CC71; by sequence model); ndhD, NAD(P)H-quinone oxidoreductase chain 4, chloroplastic (Q1KXQ3; by sequence model); ndhE, NAD(P)H-quinone oxidoreductase subunit 4L, chloroplastic (Q1KXQ5; by sequence model); ndhG, NAD(P)H-quinone oxidoreductase subunit 6, chloroplastic (Q1KXQ6); ndhA, NAD(P)H-quinone oxidoreductase subunit 1, chloroplastic (Q1KXQ8; by sequence model); ndhH, NAD(P)H-quinone oxidoreductase subunit H, chloroplastic (Q1KXQ9; by sequence model); ndhC, NAD(P)H-quinone oxidoreductase subunit 3, chloroplastic (Q1KXV4; by sequence model); ndhK, NAD(P)H-quinone oxidoreductase subunit K, chloroplastic (Q1KXV5; by sequence model); ndhJ, NAD(P)H-quinone oxidoreductase subunit J, chloroplastic (Q1KXV6; by sequence model); ndhF, NAD(P)H-quinone oxidoreductase subunit 5, chloroplastic (Q32384); ndhI, NAD(P)H-quinone oxidoreductase subunit I, chloroplastic (Q8HVR7; by sequence model)
- Hofmeisteria fasciculata (Helogyne fasciculata): ndhI, NAD(P)H-quinone oxidoreductase subunit I, chloroplastic (Q8HVR6; by sequence model)
- Hordeum vulgare (Barley): ndhC, NAD(P)H-quinone oxidoreductase subunit 3, chloroplastic (A1E9J6; by sequence model); ndhD, NAD(P)H-quinone oxidoreductase chain 4, chloroplastic (O03060); ndhH, NAD(P)H-quinone oxidoreductase subunit H, chloroplastic (O98691; by sequence model); ndhI, NAD(P)H-quinone oxidoreductase subunit I, chloroplastic (O98692; by sequence model); ndhG, NAD(P)H-quinone oxidoreductase subunit 6, chloroplastic (O98693); ndhB1, NAD(P)H-quinone oxidoreductase subunit 2 A, chloroplastic (P0CC72; by sequence model); ndhB2, NAD(P)H-quinone oxidoreductase subunit 2 B, chloroplastic (P0CC73; by sequence model); ndhE, NAD(P)H-quinone oxidoreductase subunit 4L, chloroplastic (P69378; by sequence model); ndhA, NAD(P)H-quinone oxidoreductase subunit 1, chloroplastic (P92432; by sequence model); ndhF, NAD(P)H-quinone oxidoreductase subunit 5, chloroplastic (Q32440); ndhJ, NAD(P)H-quinone oxidoreductase subunit J, chloroplastic (Q7GT16; by sequence model); ndhK, NAD(P)H-quinone oxidoreductase subunit K, chloroplastic (Q85XC3; by sequence model)
- Hulsea algida (Pacific hulsea): ndhI, NAD(P)H-quinone oxidoreductase subunit I, chloroplastic (Q8HVR5; by sequence model)
- Huperzia lucidula (Shining clubmoss) (Lycopodium lucidulum): ndhB, NAD(P)H-quinone oxidoreductase subunit 2, chloroplastic (Q5SCY2; by sequence model); ndhG, NAD(P)H-quinone oxidoreductase subunit 6, chloroplastic (Q5SCZ0); ndhI, NAD(P)H-quinone oxidoreductase subunit I, chloroplastic (Q5SCZ1; by sequence model); ndhA, NAD(P)H-quinone oxidoreductase subunit 1, chloroplastic (Q5SCZ2; by sequence model); ndhH, NAD(P)H-quinone oxidoreductase subunit H, chloroplastic (Q5SCZ3; by sequence model); ndhD, NAD(P)H-quinone oxidoreductase chain 4, chloroplastic (Q5SCZ6; by sequence model); ndhE, NAD(P)H-quinone oxidoreductase subunit 4L, chloroplastic (Q5SCZ8; by sequence model); ndhF, NAD(P)H-quinone oxidoreductase subunit 5, chloroplastic (Q5SCZ9); ndhK, NAD(P)H-quinone oxidoreductase subunit K, chloroplastic (Q5SD03); ndhC, NAD(P)H-quinone oxidoreductase subunit 3, chloroplastic (Q5SD04; by sequence model)
- Hymenopappus filifolius var. filifolius (Fineleaf hymenopappus): ndhI, NAD(P)H-quinone oxidoreductase subunit I, chloroplastic (Q8HVR4; by sequence model)
- Hymenoxys lemmonii (Lemmon's rubberweed): ndhI, NAD(P)H-quinone oxidoreductase subunit I, chloroplastic (Q8HVR3; by sequence model)
- Ichthyothere terminalis: ndhI, NAD(P)H-quinone oxidoreductase subunit I, chloroplastic (Q8HVR2; by sequence model)
- Idiopappus quitensis (Idiopappus saloyensis): ndhI, NAD(P)H-quinone oxidoreductase subunit I, chloroplastic (Q8HVR1; by sequence model)
- Illicium oligandrum (Star anise): ndhJ, NAD(P)H-quinone oxidoreductase subunit J, chloroplastic (A6MMU7; by sequence model); ndhK, NAD(P)H-quinone oxidoreductase subunit K, chloroplastic (A6MMU8; by sequence model); ndhC, NAD(P)H-quinone oxidoreductase subunit 3, chloroplastic (A6MMU9; by sequence model); ndhF, NAD(P)H-quinone oxidoreductase subunit 5, chloroplastic (A6MMZ2); ndhD, NAD(P)H-quinone oxidoreductase chain 4, chloroplastic (A6MMZ5; by sequence model); ndhE, NAD(P)H-quinone oxidoreductase subunit 4L, chloroplastic (A6MMZ7; by sequence model); ndhG, NAD(P)H-quinone oxidoreductase subunit 6, chloroplastic (A6MMZ8); ndhI, NAD(P)H-quinone oxidoreductase subunit I, chloroplastic (A6MMZ9; by sequence model); ndhA, NAD(P)H-quinone oxidoreductase subunit 1, chloroplastic (A6MN00; by sequence model); ndhH, NAD(P)H-quinone oxidoreductase subunit H, chloroplastic (A6MN01; by sequence model); ndhB1, NAD(P)H-quinone oxidoreductase subunit 2 A, chloroplastic (P0CC74; by sequence model); ndhB2, NAD(P)H-quinone oxidoreductase subunit 2 B, chloroplastic (P0CC75; by sequence model)
- Ipomoea purpurea (Common morning glory) (Pharbitis purpurea): ndhJ, NAD(P)H-quinone oxidoreductase subunit J, chloroplastic (A7Y3E0; by sequence model); ndhK, NAD(P)H-quinone oxidoreductase subunit K, chloroplastic (A7Y3E1; by sequence model); ndhC, NAD(P)H-quinone oxidoreductase subunit 3, chloroplastic (A7Y3E3; by sequence model); ndhH, NAD(P)H-quinone oxidoreductase subunit H, chloroplastic (A7Y3K5; by sequence model); ndhF, NAD(P)H-quinone oxidoreductase subunit 5, chloroplastic (A7Y3K7); ndhD, NAD(P)H-quinone oxidoreductase chain 4, chloroplastic (A7Y3L2; by sequence model); ndhE, NAD(P)H-quinone oxidoreductase subunit 4L, chloroplastic (A7Y3L4; by sequence model); ndhG, NAD(P)H-quinone oxidoreductase subunit 6, chloroplastic (A7Y3L7); ndhB1, NAD(P)H-quinone oxidoreductase subunit 2 A, chloroplastic (P0CC76; by sequence model); ndhB2, NAD(P)H-quinone oxidoreductase subunit 2 B, chloroplastic (P0CC77; by sequence model)
- Jaegeria hirta (Botao de ouro) (Acmella hirta): ndhI, NAD(P)H-quinone oxidoreductase subunit I, chloroplastic (Q8HVQ9; by sequence model)
- Jasminum nudiflorum (Winter jasmine): ndhB1, NAD(P)H-quinone oxidoreductase subunit 2 A, chloroplastic (P0CC78; by sequence model); ndhB2, NAD(P)H-quinone oxidoreductase subunit 2 B, chloroplastic (P0CC79; by sequence model); ndhH, NAD(P)H-quinone oxidoreductase subunit H, chloroplastic (Q06R74; by sequence model); ndhA, NAD(P)H-quinone oxidoreductase subunit 1, chloroplastic (Q06R75; by sequence model); ndhI, NAD(P)H-quinone oxidoreductase subunit I, chloroplastic (Q06R76; by sequence model); ndhG, NAD(P)H-quinone oxidoreductase subunit 6, chloroplastic (Q06R77); ndhE, NAD(P)H-quinone oxidoreductase subunit 4L, chloroplastic (Q06R78; by sequence model); ndhD, NAD(P)H-quinone oxidoreductase chain 4, chloroplastic (Q06R80; by sequence model); ndhF, NAD(P)H-quinone oxidoreductase subunit 5, chloroplastic (Q06R83); ndhC, NAD(P)H-quinone oxidoreductase subunit 3, chloroplastic (Q06RC4; by sequence model); ndhK, NAD(P)H-quinone oxidoreductase subunit K, chloroplastic (Q06RC5; by sequence model); ndhJ, NAD(P)H-quinone oxidoreductase subunit J, chloroplastic (Q06RC6; by sequence model)
- Jaumea carnosa (Marsh jaumea) (Coinogyne carnosa): ndhI, NAD(P)H-quinone oxidoreductase subunit I, chloroplastic (Q8HVQ8; by sequence model)
- Kingianthus paradoxus: ndhI, NAD(P)H-quinone oxidoreductase subunit I, chloroplastic (Q8HVQ7; by sequence model)
- Lactuca sativa (Garden lettuce): ndhB1, NAD(P)H-quinone oxidoreductase subunit 2 A, chloroplastic (P0CC80; by sequence model); ndhB2, NAD(P)H-quinone oxidoreductase subunit 2 B, chloroplastic (P0CC81; by sequence model); ndhD, NAD(P)H-quinone oxidoreductase chain 4, chloroplastic (Q1KXG6; by sequence model); ndhF, NAD(P)H-quinone oxidoreductase subunit 5, chloroplastic (Q32539); ndhH, NAD(P)H-quinone oxidoreductase subunit H, chloroplastic (Q332S1; by sequence model); ndhA, NAD(P)H-quinone oxidoreductase subunit 1, chloroplastic (Q332S2; by sequence model); ndhI, NAD(P)H-quinone oxidoreductase subunit I, chloroplastic (Q332S3; by sequence model); ndhG, NAD(P)H-quinone oxidoreductase subunit 6, chloroplastic (Q332S4); ndhE, NAD(P)H-quinone oxidoreductase subunit 4L, chloroplastic (Q332S5; by sequence model); ndhC, NAD(P)H-quinone oxidoreductase subunit 3, chloroplastic (Q332X3; by sequence model); ndhK, NAD(P)H-quinone oxidoreductase subunit K, chloroplastic (Q332X4; by sequence model); ndhJ, NAD(P)H-quinone oxidoreductase subunit J, chloroplastic (Q332X5; by sequence model)
- Lagophylla ramosissima (Branched hareleaf): ndhI, NAD(P)H-quinone oxidoreductase subunit I, chloroplastic (Q8HVQ6; by sequence model)
- Laphamia lindheimeri (Lindheimer's rockdaisy) (Perityle lindheimeri): ndhI, NAD(P)H-quinone oxidoreductase subunit I, chloroplastic (Q8HVN2; by sequence model)
- Lasianthaea macrocephala (Lipochaeta macrocephala): ndhI, NAD(P)H-quinone oxidoreductase subunit I, chloroplastic (Q8HVQ5; by sequence model)
- Layia heterotricha (Paleyellow tidytips): ndhI, NAD(P)H-quinone oxidoreductase subunit I, chloroplastic (Q8HVQ4; by sequence model)
- Lemna minor (Common duckweed): ndhJ, NAD(P)H-quinone oxidoreductase subunit J, chloroplastic (A9L999; by sequence model); ndhK, NAD(P)H-quinone oxidoreductase subunit K, chloroplastic (A9L9A0; by sequence model); ndhC, NAD(P)H-quinone oxidoreductase subunit 3, chloroplastic (A9L9A1; by sequence model); ndhF, NAD(P)H-quinone oxidoreductase subunit 5, chloroplastic (A9L9E4); ndhD, NAD(P)H-quinone oxidoreductase chain 4, chloroplastic (A9L9E7; by sequence model); ndhE, NAD(P)H-quinone oxidoreductase subunit 4L, chloroplastic (A9L9E9; by sequence model); ndhG, NAD(P)H-quinone oxidoreductase subunit 6, chloroplastic (A9L9F0); ndhH, NAD(P)H-quinone oxidoreductase subunit H, chloroplastic (A9L9F3; by sequence model); ndhB1, NAD(P)H-quinone oxidoreductase subunit 2 A, chloroplastic (P0CC82; by sequence model); ndhB2, NAD(P)H-quinone oxidoreductase subunit 2 B, chloroplastic (P0CC83; by sequence model)
- Lepidium virginicum (Virginia pepperweed): ndhJ, NAD(P)H-quinone oxidoreductase subunit J, chloroplastic (A4QLA9; by sequence model); ndhK, NAD(P)H-quinone oxidoreductase subunit K, chloroplastic (A4QLB0; by sequence model); ndhC, NAD(P)H-quinone oxidoreductase subunit 3, chloroplastic (A4QLB1; by sequence model); ndhF, NAD(P)H-quinone oxidoreductase subunit 5, chloroplastic (A4QLF6); ndhD, NAD(P)H-quinone oxidoreductase chain 4, chloroplastic (A4QLF9; by sequence model); ndhE, NAD(P)H-quinone oxidoreductase subunit 4L, chloroplastic (A4QLG1; by sequence model); ndhG, NAD(P)H-quinone oxidoreductase subunit 6, chloroplastic (A4QLG2); ndhI, NAD(P)H-quinone oxidoreductase subunit I, chloroplastic (A4QLG3; by sequence model); ndhA, NAD(P)H-quinone oxidoreductase subunit 1, chloroplastic (A4QLG4; by sequence model); ndhH, NAD(P)H-quinone oxidoreductase subunit H, chloroplastic (A4QLG5; by sequence model)

These participants make up RHEA:42608: a plastoquinone + NADH + (n+1) H(+)(in) = a plastoquinol + NAD(+) + n H(+)(out) (part 2 of 5)
